Roles of gga-miRNAs in host response to infectious bursal disease virus (IBDV) infection
Role of MicroRNAs in Host Defense against Infectious Bursal Disease Virus (IBDV) Infection: A Hidden Front Line. Jiaxin Li, et al. Viruses. 2020 May;12(5):543. PMC7291112, F1

Schematic diagram of the roles of gga-miRNAs in host response to infectious bursal disease virus (IBDV) infection. IBDV infection affects the expression of miRNAs in host cells. These miRNAs promote or inhibit IBDV replication by directly targeting the IBDV’s genome or the mRNA of the host genes involved in the immune signaling pathway. Seg A: IBDV genome segment A; Seg B: IBDV genome segment B; SOCS1: suppressor of cytokine signaling 1; SOCS3: suppressor of cytokine signaling 3; SOCS5: suppressor of cytokine signaling 5; SOCS6: suppressor of cytokine signaling 6; TANK: TRAF family member-associated NF-κB activator; IRF2: interferon regulatory factor 2; MDA5: melanoma differentiation-associated gene 5; Bcl2: B-cell lymphoma 2, an anti-apoptosis protein; p53: a tumor suppressor with a mass of around 53 kDa; IFN: interferon.

Automatic matches of the figure's words to Homo sapiens gene names (unchecked): SOCS6, SOCS3, TANK, IRF2
Automatic matches of the figure's words to Mus musculus gene names (unchecked): Socs6, Socs3, Tank, Irf2
